A KEGG ortholog group

Pathways
- Human cytomegalovirus infection (map05163)

Networks
- Human cytomegalovirus (HCMV) (nt06167)
- Apoptosis (nt06524)
- HCMV UL36 to crosstalk between extrinsic and intrinsic apoptotic pathways (N00425)

Functional classification
- KEGG Orthology (KO) > Brite Hierarchies > Viral protein families > Viral proteins
- Viral proteins > dsDNA viruses > Human cytomegalovirus (Human herpesvirus 5)

This ortholog is Cytomegalovirus viral inhibitor of caspase-8-induced apoptosis.
KEGG ortholog K22788
Symbol: UL36

References
- McCormick AL et al. The human cytomegalovirus UL36 gene controls caspase-dependent and -independent cell death programs activated by infection of monocytes differentiating to macrophages. J Virol 84:5108-23 (2010) doi:10.1128/JVI.01345-09
